Pathway figure: The UPR downstream signaling pathway
Paper: Endoplasmic Reticulum Stress and Oxidative Stress: A Vicious Nexus Implicated in Bowel Disease Pathophysiology. Wai Chin Chong, et al. Int J Mol Sci. 2017 Apr;18(4):771. PMC5412355, Figure 3
Text mining of the figure suggests these Homo sapiens genes: ATF6, ELF2, XBP1

Caption: The UPR downstream signaling pathway. The UPR signal transducers, PERK, IRE1, and ATF6, are bounded by GRP78 under the normal condition. The accumulation of misfolded proteins triggers GRP78 to release and activate the UPR signal transducers to bind to the misfolded proteins, hence activating the UPR downstream signaling pathways. In the IRE1 pathway, IRE1 cleaves and releases XBP1 mRNA, which is translated to the active XBP1 protein that enhances the expression of UPR target genes. Meanwhile, PERK phosphorylates eIF2 and inhibits general mRNA translation, while upregulating the gene expression of resident ER proteins, hence reducing the ER workload to relieve the ERS. On the other hand, ATF6 migrates to the Golgi apparatus and is cleaved by the S1P and S2P protein, to expose its bZIP domain. Activated ATF6 is translocated to the nucleus and acts as a transcription factor to enhance the gene expressions of several ER resident proteins that contribute to protein folding, secretion, modification, and ERAD processes. * bZIP, Basic Leucine Zipper; eIF2, Eukaryotic Initiation Factor 2; ERAD, ER-associated Degradation; S1P, Sphingosine-1-Phosphate; S2P, Sphingosine-2-Phosphate.
